A drug

[Properties]
Formula: C23H31FO6
Exact mass: 422.2105
Mol weight: 422.49

[Efficacy]
Salts metabolic regulator, Replenisher (glucocorticoid), Mineralocorticoid receptor agonist

[Diseases]
Addison's disease

[Targets]
NR3C2 (MR)

[Pathways of the targets]
Aldosterone-regulated sodium reabsorption (hsa04960)

[Class]
Anti-inflammatory
DG01955  Corticosteroid

The drug described above: Fludrocortisone acetate (JP19/USP)
KEGG drug D00986
Also called: Florinef acetate (TN)

[Classification]
Anatomical Therapeutic Chemical (ATC) classification > H SYSTEMIC HORMONAL PREPARATIONS, EXCL. SEX HORMONES AND INSULINS > H02 CORTICOSTEROIDS FOR SYSTEMIC USE > H02A CORTICOSTEROIDS FOR SYSTEMIC USE, PLAIN > H02AA Mineralocorticoids > H02AA02 Fludrocortisone
USP drug classification > Hormonal Agents, Stimulant/Replacement/Modifying (Adrenal) > Fludrocortisone
Therapeutic category of drugs in Japan > 2  Agents affecting individual organs > 24  Hormones > 245  Adrenal hormone preparations > 2459  Others
Drug groups > Anti-inflammatory > DG01955  Corticosteroid > DG00506  Fludrocortisone
Target-based classification of drugs > Nuclear receptors > Estrogen like receptors > 3-Ketosteroid receptor > NR3C2 (MR)
Drugs listed in the Japanese Pharmacopoeia > Chemicals

[Comment]
mineralocorticoid
Same as: C08186
Therapeutic category: 2459
ATC code: H02AA02
Chemical structure group: DG00506
Product (DG00506): D00986<JP/US>

[Cross-references]
CAS: 514-36-3
PubChem: 7848049
ChEBI: 5102
LigandBox: D00986
J-GLOBAL: J6.287A
